# Fluorobenzoate degradation (PW000766, pae00364)

Organism: Pseudomonas aeruginosa PAO1
Source: PAMDB

## Metabolites
Water